Isonicotinic Acids
Danio rerio, Comparative Toxicogenomics Database, MeSH D007539

Effects on cell and tissue processes:
- [1-Methyl-4-phenyl-1,2,3,6-tetrahydropyridine affects heterocycle metabolic process] which results in decreased abundance of Isonicotinic Acids, in Embryo, Nonmammalian (PMID 38925209)
- nicotinamide-beta-riboside inhibits the reaction [[1-Methyl-4-phenyl-1,2,3,6-tetrahydropyridine affects heterocycle metabolic process] which results in decreased abundance of Isonicotinic Acids], in Embryo, Nonmammalian (PMID 38925209)
